Pathway figure: Moonlighting functions of the endothelial protein C receptor (EPCR)
Paper: Comment on “Endothelial Protein C Receptor (EPCR), Protease Activated Receptor-1 (PAR-1) and Their Interplay in Cancer Growth and Metastatic Dissemination” Cancers 2019, 11, 51. Giulia Pontarollo, et al. Cancers (Basel). 2019 Mar;11(3):374. PMC6468748, Figure 1
Possible Homo sapiens genes, matched automatically to the figure's text: APC, PC, PLG

Caption: Moonlighting functions of the endothelial protein C receptor (EPCR). In addition to its canonical role as a cofactor in the anticoagulant protein C pathway, localized to the vascular endothelium, EPCR is also expressed on other cell types and ascribed new roles in antigen presentation, epithelial permeability regulation, cancer cell evasion, anti-apoptotic effects, and anti-inflammatory protease-activated receptor-1 (PAR-1) signaling. Abbreviations: Thr, thrombin; PC, protein C; APC, activated protein C; Va, Vllla, Vlla, Xa, active coagulation factors; Ag, antigen; TM, thrombomodulin; PAI-1, plasminogen activator inhibitor-1.
